Fdx2 (MGI:MGI:1915415)
GO-CAM causal activity model. Organism: Mus musculus.

Other statements:
- Fdx2 (located in mitochondrion) [high throughput direct assay: PMID 18614015]